Organism: Bos taurus
Source: PhosphoSitePlus regulatory sites

Modified sites with a known effect (4):
- S334 phosphorylation: PLGDDEAsTTVSKTE | function: molecular association, regulation; protein conformation | protein binding: SAG (induced) | note: Computational and in vitro data. S343 may be a weaker interaction. | PMID 15041682
- S338 phosphorylation: DEASTTVsKTETSQV | function: molecular association, regulation; protein conformation | protein binding: SAG (induced) | note: Computational and in vitro data. S343 may be a weaker interaction. | PMID 15041682
- T340 phosphorylation: ASTTVSKtETSQVAP | function: molecular association, regulation; protein conformation | protein binding: SAG (induced) | note: Computational and in vitro data. S343 may be a weaker interaction. | PMID 15041682
- S343 phosphorylation: TVSKTETsQVAPA__ | function: molecular association, regulation; protein conformation | protein binding: SAG (induced) | note: Computational and in vitro data. S343 may be a weaker interaction. | PMID 15041682

Protein: RHO (rhodopsin)
Protein type: GPCR, family 1; Membrane protein, integral; Membrane protein, multi-pass; Receptor, GPCR
UniProt: P02699
